Pathway figure: Preparation, in vitro and in vivo evaluation of polymeric nanoparticles based on hyaluronic acid-poly(butyl cyanoacrylate) and D-alpha-tocopheryl polyethylene glycol 1000 succinate for tumor-targeted delivery of morin hydrate
Paper: Preparation, in vitro and in vivo evaluation of polymeric nanoparticles based on hyaluronic acid-poly(butyl cyanoacrylate) and D-alpha-tocopheryl polyethylene glycol 1000 succinate for tumor-targeted delivery of morin hydrate. Sarra Abbad, et al. Int J Nanomedicine. 2015;10:305-320. PMC4293365, F1

Caption: Schematic illustration of (A) the core–shell structure of MH-PNs and MH-MNs, and (B) accumulation of nanoparticles in tumor sites through the EPR effect, intracellular trafficking pathway, and synergistic antitumor effect of MH and TPGS.Notes: Chemical structures of HA-PBCA (a), MH (b), and TPGS (c). The intracellular trafficking pathway includes steps of receptor-meditated cellular internalization, endolysosomal disassembly, and drug release.Abbreviations: EPR, enhanced permeability and retention; HA-PBCA, hyaluronic acid-poly(butyl cyanoacrylate); IV, intravenous; MH, morin hydrate; MH-MNs, morin hydrate-loaded mixed nanoparticles; MH-PNs, morin hydrate-loaded plain nanoparticles; ROS, reactive oxygen species; TPGS, D-alpha-tocopheryl polyethylene glycol 1000 succinate.
